Target: ARL13A
Organism: Homo sapiens
Identifier: Q5H913
Protein name: ADP-ribosylation factor-like protein 13A

Regulation collected from pathway and interaction resources:
AR (Androgen receptor) regulates transcription of ARL13A [HTRIdb; PMID 20610535]

Intercellular roles and location: intracellular